Causal activity model. Organism: Saccharomyces cerevisiae S288C.

1. protein binding, enabled by FAP1 [direct assay: PMID 36113412]
   input: SMU2 [PMID 36113412]; FPR1 [PMID 36113412]
   occurs in: cytoplasm [PMID 36113412]
   part of: nonfunctional rRNA decay [PMID 36113412]
2. ubiquitin protein ligase activity, enabled by FAP1 [direct assay: PMID 41387539]
   occurs in: cytosolic ribosome [PMID 41387539]
   part of: protein ubiquitination [PMID 41387539]

Gene products: FAP1, FPR1, SMU2

Model: enabled by FAP1 Scer